Organism: Rattus norvegicus
Source: iPTMnet
Note: the organism is that of the substrates

Substrates (phosphorylation sites) (2):
- Ppp1r12a (protein phosphatase 1, regulatory subunit 12A): T697 (UniProt); PMID 10579722
- Myl9 (myosin light chain 9): S20 (UniProt); PMID 8702756

Enzyme: CDC42BP
